SARS1 (Homo sapiens): relations recorded in KEGG
Pathway Commons derived these pairs by rule from the database's reactions. Any PMIDs belong to those reactions, and may not test the pair.

SARS1 catalyses a step that follows the step catalysed by AGXT; CBS [PMID 19531479]; PISD; PSPH [PMID 7540217, 8890909, 9188776, 9431993, 9637248, 12213811]; PTDSS1; PTDSS2 [PMID 19014349]; SPTLC1; SRR.
SARS1 catalyses a step that precedes the step catalysed by ACSL4; ACSM5; ACSS2; ADK; ADPGK; ASNS; ASS1; CARNS1; DCK; FBP1; GMPS; HLCS; LIPT1; NADSYN1; NME1; NME1-NME2; NME2; NME3; NME4; NME5; NME6; NME7; NT5C; PAPSS2; PKLR.
SARS1 catalyses a step that precedes the step catalysed by PKM; PPCS; SEPHS1; SLC27A5.